Caption: Positional relationships of the selected metabolites used for the diagnostic model and for the predictive model of clinical stage III/IV are shown on the metabolic pathways. The diagnostic model included 5 metabolites: myoinositol, d‐sedoheptulose 7‐phosphate, and lactate are derived from glycolysis; glutamic acid is incorporated via the tricarboxylic acid (TCA) cycle; and 2‐HG is an intermediate metabolite of the TCA cycle. For the predictive model of clinical stage III/IV, F6P belongs to glycolysis; glutamine is incorporated via the TCA cycle; l‐kynurenine is metabolized from tryptophan; and butyrylcarnitine is metabolized from the carnitine pathway. G1P, glucose 1‐phosphate; G6P, glucose 6‐phosphate; F6P, fructose 6‐phosphate; 2‐HG, 2‐hydroxyglutarate
Paper: Accurate quantification of urinary metabolites for predictive models manifest clinicopathology of renal cell carcinoma. Tomonori Sato, et al. Cancer Sci. 2020 Jul;111(7):2570-2578. PMC7385347, F3
Pathway figure: Positional relationships of the selected metabolites used for the diagnostic model and for the predictive model of clinical stage III/IV are shown on the metabolic pathways
